plata_orig_xml (BioModels MODEL2408040005): AminoAcids ArgProMetabolism
Organism: an unnamed organism
8 reactions and 9 genes.

reaction | equation | compartment | EC | gene rule | PMID
ARGN: arginase | L_Arginine + H2O → Ornithine + Urea | cytoplasm | 3.5.3.1 | PFI0320w | -
ORNTA: ornithine aminotransferase | 2_Oxoglutarate + Ornithine → L Glutamate 5 semialdehyde + L_Glutamate | cytoplasm | 2.6.1.13 | PFF0435w | -
G5SADr | L Glutamate 5 semialdehyde ⇌ 1 Pyrroline 5 carboxylate + H2O + H | cytoplasm | - | - | -
P5CR: pyrroline-5-carboxylate reductase | 1 Pyrroline 5 carboxylate + 2 H + Nicotinamide adenine dinucleotide phosphate reduced → NADP+ + L_Proline | cytoplasm | 1.5.1.2 | MAL13P1_284 | -
PROTRS: Prolyl-tRNA synthetase | ATP + L_Proline + tRNA_Pro → AMP + Diphosphate + protrna | cytoplasm | 6.1.1.15 | (PFI1240c) or (PFL0670c) | -
ACGS: amino-acid N-acetyltransferase | Acetyl_CoA + L_Glutamate → N Acetyl L glutamate + Coenzyme_A + H | cytoplasm | 2.3.1.1 | PFA0465c | -
AMPTASEPG: membrane alanyl aminopeptidase | H2O + L_Prolinylglycine → Glycine + L_Proline | cytoplasm | 3.4.11.2 | MAL13P1_56 | -
ARGTRS: Arginyl-tRNA synthetase | L_Arginine + ATP + tRNA_Arg → AMP + Diphosphate + argtrna | cytoplasm | 6.1.1.19 | (PFL0900c) or (PFI0680c) | -

Genes: PFI0320w, PFF0435w, MAL13P1_284, PFA0465c, MAL13P1_56, PFL0900c, PFI0680c, PFI1240c, PFL0670c